A compound

## Properties
* Formula: C17H23NO4
* Exact mass: 305.1627
* Mol weight: 305.37

## Reactions
* this compound + 2-Oxoglutarate + Oxygen <=> Scopolamine + Succinate + CO2 + H2O (R03737, EC 1.14.20.13)
* L-Hyoscyamine + 2-Oxoglutarate + Oxygen <=> this compound + Succinate + CO2 (R03812, EC 1.14.11.11)

## Pathways
* Tropane, piperidine and pyridine alkaloid biosynthesis (map00960)
* Metabolic pathways (map01100)
* Biosynthesis of secondary metabolites (map01110)

## Classification
* Phytochemical compounds > Alkaloids > Alkaloids derived from ornithine > Tropane alkaloids

The compound described above: (6S)-Hydroxyhyoscyamine
KEGG compound C03325
Also called: (6S)-6-Hydroxyhyoscyamine

## Cross-references
* PubChem: 6173
* ChEBI: 15645
* KNApSAcK: C00002274
* PDB-CCD: OVR[PDBj]
* J-GLOBAL: J33.369G
